One subsystem of Human-GEM, a genome-scale metabolic model of Homo sapiens: 4012 reactions and 533 genes (part 7 of 22).

reaction | equation | compartment | EC | gene rule | PMID
transport of asparagine (cytosol to extracellular) and homoserine (extracellular to cytosol) | asparagine [cytosol] + homoserine [extracellular] + Na+ [extracellular] => asparagine [extracellular] + homoserine [cytosol] + Na+ [cytosol] | several | - | - | 14770309, 14770310
Transport of L-Asparagine by Atb0 Transporter | asparagine [extracellular] + chloride [extracellular] + 2 Na+ [extracellular] => asparagine [cytosol] + chloride [cytosol] + 2 Na+ [cytosol] | several | - | SLC6A14 | 18195088
transport of asparagine (cytosol to extracellular) and isoleucine (extracellular to cytosol) | asparagine [cytosol] + isoleucine [extracellular] + Na+ [extracellular] => asparagine [extracellular] + isoleucine [cytosol] + Na+ [cytosol] | several | - | - | 14770309, 14770310
Asparagine Transport by B0At3 | asparagine [extracellular] + chloride [extracellular] + Na+ [extracellular] => asparagine [cytosol] + chloride [cytosol] + Na+ [cytosol] | several | - | CLTRN and SLC6A18 | -
transport of asparagine (cytosol to extracellular) and lysine (extracellular to cytosol) | asparagine [cytosol] + lysine [extracellular] => asparagine [extracellular] + lysine [cytosol] | several | - | SLC7A9 and SLC3A1 | 14770309, 14770310
transport of lysine (cytosol to extracellular) and ornithine (extracellular to cytosol) | lysine [cytosol] + ornithine [extracellular] <=> lysine [extracellular] + ornithine [cytosol] | several | - | SLC7A6 and SLC3A2 | 14770309, 14770310
transport of lysine (extracellular to cytosol) | lysine [extracellular] => lysine [cytosol] | several | - | SLC7A2 or SLC7A1 or SLC7A3 | 17466261, 7718542, 10049700, 10072483, 10391915, 10574970, 11004451, 11311135, 11389679, 11557028, 11564694, 11742812, 11827462, 12117417, 12824232, 14574404, 14770310, 7690540, 9751058, 9759917, 12883891, 16288981, 1904693, 4424190, 6432599, 9868191, 15465786, 16082501
transport of citrulline (cytosol to extracellular) and lysine (extracellular to cytosol) | citrulline [cytosol] + lysine [extracellular] <=> citrulline [extracellular] + lysine [cytosol] | several | - | SLC7A6 and SLC3A2 | 14770309, 14770310
transport of citrulline (cytosol to extracellular) | citrulline [cytosol] <=> citrulline [extracellular] | several | - | SLC7A2 | 14770310, 11004451, 15465786, 16082501, 17466261, 7718542, 10049700, 10072483, 10391915, 10574970, 11311135, 11389679, 11557028, 11564694, 11742812, 11827462, 12117417, 12824232, 14574404, 7690540, 9751058, 9759917, 12883891, 16288981, 1904693, 4424190, 6432599, 9868191
transport of citrulline (extracellular to cytosol) and ornithine (cytosol to extracellular) | citrulline [extracellular] + H+ [extracellular] + ornithine [cytosol] => citrulline [cytosol] + H+ [cytosol] + ornithine [extracellular] | several | - | - | 14770309, 14770310
transport of citrulline (cytosol to extracellular) and histidine (extracellular to cytosol) | citrulline [cytosol] + histidine [extracellular] <=> citrulline [extracellular] + histidine [cytosol] | several | - | (SLC7A6 and SLC3A2) or (SLC7A5 and SLC3A2) | 14770309, 14770310
transport of citrulline (extracellular to cytosol) and glycine (cytosol to extracellular) | citrulline [extracellular] + glycine [cytosol] => citrulline [cytosol] + glycine [extracellular] | several | - | SLC7A9 and SLC3A1 | 14770309, 14770310
transport of alanine (extracellular to cytosol) and citrulline (cytosol to extracellular) | alanine [extracellular] + citrulline [cytosol] + Na+ [extracellular] => alanine [cytosol] + citrulline [extracellular] + Na+ [cytosol] | several | - | - | 14770309, 14770310
transport of citrulline (extracellular to cytosol) and glutamine (cytosol to extracellular) | citrulline [extracellular] + glutamine [cytosol] => citrulline [cytosol] + glutamine [extracellular] | several | - | SLC7A9 and SLC3A1 | 14770309, 14770310
transport of citrulline (cytosol to extracellular) and glutamine (extracellular to cytosol) | citrulline [cytosol] + glutamine [extracellular] + Na+ [extracellular] => citrulline [extracellular] + glutamine [cytosol] + Na+ [cytosol] | several | - | - | 14770309, 14770310
transport of citrulline (extracellular to cytosol) and serine (cytosol to extracellular) | citrulline [extracellular] + serine [cytosol] => citrulline [cytosol] + serine [extracellular] | several | - | SLC7A9 and SLC3A1 | 14770309, 14770310
transport of citrulline (cytosol to extracellular) and serine (extracellular to cytosol) | citrulline [cytosol] + Na+ [extracellular] + serine [extracellular] => citrulline [extracellular] + Na+ [cytosol] + serine [cytosol] | several | - | - | 14770309, 14770310
transport of citrulline (extracellular to cytosol) and methionine (cytosol to extracellular) | citrulline [extracellular] + methionine [cytosol] => citrulline [cytosol] + methionine [extracellular] | several | - | SLC7A9 and SLC3A1 | 14770309, 14770310
transport of citrulline (cytosol to extracellular) and methionine (extracellular to cytosol) | citrulline [cytosol] + methionine [extracellular] + Na+ [extracellular] => citrulline [extracellular] + methionine [cytosol] + Na+ [cytosol] | several | - | - | 14770309, 14770310
transport of citrulline (extracellular to cytosol) and tryptophan (cytosol to extracellular) | citrulline [extracellular] + tryptophan [cytosol] => citrulline [cytosol] + tryptophan [extracellular] | several | - | SLC7A9 and SLC3A1 | 14770309, 14770310
transport of citrulline (cytosol to extracellular) and phenylalanine (extracellular to cytosol) | citrulline [cytosol] + Na+ [extracellular] + phenylalanine [extracellular] => citrulline [extracellular] + Na+ [cytosol] + phenylalanine [cytosol] | several | - | - | 14770309, 14770310
transport of citrulline (extracellular to cytosol) and phenylalanine (cytosol to extracellular) | citrulline [extracellular] + phenylalanine [cytosol] => citrulline [cytosol] + phenylalanine [extracellular] | several | - | SLC7A9 and SLC3A1 | 14770309, 14770310
transport of citrulline (cytosol to extracellular) and tyrosine (extracellular to cytosol) | citrulline [cytosol] + Na+ [extracellular] + tyrosine [extracellular] => citrulline [extracellular] + Na+ [cytosol] + tyrosine [cytosol] | several | - | - | 14770309, 14770310
transport of citrulline (extracellular to cytosol) and tyrosine (cytosol to extracellular) | citrulline [extracellular] + tyrosine [cytosol] => citrulline [cytosol] + tyrosine [extracellular] | several | - | SLC7A9 and SLC3A1 | 14770309, 14770310
transport of citrulline (cytosol to extracellular) and cysteine (extracellular to cytosol) | citrulline [cytosol] + cysteine [extracellular] + Na+ [extracellular] => citrulline [extracellular] + cysteine [cytosol] + Na+ [cytosol] | several | - | - | 14770309, 14770310
transport of citrulline (extracellular to cytosol) and cysteine (cytosol to extracellular) | citrulline [extracellular] + cysteine [cytosol] => citrulline [cytosol] + cysteine [extracellular] | several | - | SLC7A9 and SLC3A1 | 14770309, 14770310
transport of citrulline (cytosol to extracellular) and leucine (extracellular to cytosol) | citrulline [cytosol] + leucine [extracellular] + Na+ [extracellular] => citrulline [extracellular] + leucine [cytosol] + Na+ [cytosol] | several | - | - | 14770309, 14770310
transport of citrulline (extracellular to cytosol) and leucine (cytosol to extracellular) | citrulline [extracellular] + leucine [cytosol] => citrulline [cytosol] + leucine [extracellular] | several | - | SLC7A9 and SLC3A1 | 14770309, 14770310
transport of citrulline (cytosol to extracellular) and proline (extracellular to cytosol) | citrulline [cytosol] + Na+ [extracellular] + proline [extracellular] => citrulline [extracellular] + Na+ [cytosol] + proline [cytosol] | several | - | - | 14770309, 14770310
transport of citrulline (extracellular to cytosol) and proline (cytosol to extracellular) | citrulline [extracellular] + proline [cytosol] => citrulline [cytosol] + proline [extracellular] | several | - | SLC7A9 and SLC3A1 | 14770309, 14770310
transport of citrulline (cytosol to extracellular) and threonine (extracellular to cytosol) | citrulline [cytosol] + Na+ [extracellular] + threonine [extracellular] => citrulline [extracellular] + Na+ [cytosol] + threonine [cytosol] | several | - | - | 14770309, 14770310
transport of asparagine (cytosol to extracellular) and citrulline (extracellular to cytosol) | asparagine [cytosol] + citrulline [extracellular] => asparagine [extracellular] + citrulline [cytosol] | several | - | SLC7A9 and SLC3A1 | 14770309, 14770310
transport of citrulline (cytosol to extracellular) and isoleucine (extracellular to cytosol) | citrulline [cytosol] + isoleucine [extracellular] + Na+ [extracellular] => citrulline [extracellular] + isoleucine [cytosol] + Na+ [cytosol] | several | - | - | 14770309, 14770310
transport of citrulline (extracellular to cytosol) and valine (cytosol to extracellular) | citrulline [extracellular] + valine [cytosol] => citrulline [cytosol] + valine [extracellular] | several | - | SLC7A9 and SLC3A1 | 14770309, 14770310
transport of citrulline (cytosol to mitochondria) and lysine (mitochondria to cytosol) | citrulline [cytosol] + H+ [cytosol] + lysine [mitochondria] => citrulline [mitochondria] + H+ [mitochondria] + lysine [cytosol] | several | - | SLC25A2 | 14598172
transport of citrulline (mitochondria to cytosol) and lysine (cytosol to mitochondria) | citrulline [mitochondria] + H+ [inner mitochondria] + lysine [cytosol] => citrulline [cytosol] + H+ [mitochondria] + lysine [mitochondria] | several | - | SLC25A2 | 14598172
transport of citrulline (cytosol to mitochondria) and histidine (mitochondria to cytosol) | citrulline [cytosol] + H+ [inner mitochondria] + histidine [mitochondria] => citrulline [mitochondria] + H+ [mitochondria] + histidine [cytosol] | several | - | SLC25A2 | 14598172
transport of citrulline (mitochondria to cytosol) and histidine (cytosol to mitochondria) | citrulline [mitochondria] + H+ [inner mitochondria] + histidine [cytosol] => citrulline [cytosol] + H+ [mitochondria] + histidine [mitochondria] | several | - | SLC25A2 | 14598172
transport of citrulline (cytosol to mitochondria) and ornithine (mitochondria to cytosol) | citrulline [cytosol] + H+ [cytosol] + ornithine [mitochondria] => citrulline [mitochondria] + H+ [mitochondria] + ornithine [cytosol] | several | - | SLC25A15 or SLC25A2 | 14598172
transport of citrulline (mitochondria to cytosol) and ornithine (cytosol to mitochondria) | citrulline [mitochondria] + H+ [inner mitochondria] + ornithine [cytosol] => citrulline [cytosol] + H+ [mitochondria] + ornithine [mitochondria] | several | - | SLC25A15 or SLC25A2 | 14598172
transport of citrulline (cytosol to Golgi apparatus) | citrulline [cytosol] <=> citrulline [Golgi apparatus] | several | - | - | -
Citrulline Mitochondrial Transport via Proton Antiport | citrulline [mitochondria] <=> citrulline [cytosol] | several | - | SLC25A15 or SLC25A2 | 14598172
Amino Acid-Polyamine-Organocation (Apc) Tcdb:2.A.3.8.15 | citrulline [cytosol] + ornithine [extracellular] <=> citrulline [extracellular] + ornithine [cytosol] | several | - | SLC7A9 and SLC3A1 | 14770309, 14770310
transport of citrulline (extracellular to cytosol) and threonine (cytosol to extracellular) | citrulline [extracellular] + threonine [cytosol] => citrulline [cytosol] + threonine [extracellular] | several | - | SLC7A9 and SLC3A1 | 14770309, 14770310
Mitochondrial Carrier (Mc) Tcdb:2.A.29.19.1 | citrulline [cytosol] + ornithine [mitochondria] => citrulline [mitochondria] + ornithine [cytosol] | several | - | SLC25A2 | 14770309, 14770310
transport of citrulline (mitochondria to cytosol) | citrulline [mitochondria] + H+ [inner mitochondria] => citrulline [cytosol] + H+ [mitochondria] | several | - | SLC25A15 or SLC25A2 | 14598172, 8132483
transport of histidine (cytosol to extracellular) and ornithine (extracellular to cytosol) | histidine [cytosol] + ornithine [extracellular] <=> histidine [extracellular] + ornithine [cytosol] | several | - | SLC7A6 and SLC3A2 | 14770309, 14770310
transport of glycine (cytosol to extracellular) and histidine (extracellular to cytosol) | glycine [cytosol] + histidine [extracellular] => glycine [extracellular] + histidine [cytosol] | several | - | SLC7A9 and SLC3A1 | 14770309, 14770310
transport of glycine (extracellular to cytosol) | glycine [extracellular] + Na+ [extracellular] => glycine [cytosol] + Na+ [cytosol] | several | - | SLC38A1 or SLC38A2 or SLC38A4 or SLC6A19 | 12845534, 10823827, 11452978, 15632147
transport of glycine (cytosol to extracellular) and serine (extracellular to cytosol) | glycine [cytosol] + serine [extracellular] <=> glycine [extracellular] + serine [cytosol] | several | - | (SLC7A5 and SLC3A2) or (SLC7A10 and SLC3A2) | 14770309, 14770310
transport of glycine (cytosol to extracellular) and methionine (extracellular to cytosol) | glycine [cytosol] + methionine [extracellular] <=> glycine [extracellular] + methionine [cytosol] | several | - | SLC7A5 and SLC3A2 | 14770309, 14770310
transport of glycine (cytosol to extracellular) and tryptophan (extracellular to cytosol) | glycine [cytosol] + tryptophan [extracellular] <=> glycine [extracellular] + tryptophan [cytosol] | several | - | SLC7A5 and SLC3A2 | 14770309, 14770310
transport of glycine (cytosol to extracellular) and phenylalanine (extracellular to cytosol) | glycine [cytosol] + phenylalanine [extracellular] <=> glycine [extracellular] + phenylalanine [cytosol] | several | - | SLC7A5 and SLC3A2 | 14770309, 14770310
transport of glycine (cytosol to extracellular) and tyrosine (extracellular to cytosol) | glycine [cytosol] + tyrosine [extracellular] <=> glycine [extracellular] + tyrosine [cytosol] | several | - | SLC7A5 and SLC3A2 | 14770309, 14770310
transport of glycine (cytosol to extracellular) and valine (extracellular to cytosol) | glycine [cytosol] + valine [extracellular] <=> glycine [extracellular] + valine [cytosol] | several | - | SLC7A5 and SLC3A2 | 14770309, 14770310
transport of glycine (cytosol to extracellular) and threonine (extracellular to cytosol) | glycine [cytosol] + threonine [extracellular] <=> glycine [extracellular] + threonine [cytosol] | several | - | (SLC7A5 and SLC3A2) or (SLC7A10 and SLC3A2) | 14770309, 14770310
transport of glycine (cytosol to extracellular) and homoserine (extracellular to cytosol) | glycine [cytosol] + homoserine [extracellular] <=> glycine [extracellular] + homoserine [cytosol] | several | - | SLC7A5 and SLC3A2 | 14770309, 14770310
transport of glycine (cytosol to extracellular) and isoleucine (extracellular to cytosol) | glycine [cytosol] + isoleucine [extracellular] <=> glycine [extracellular] + isoleucine [cytosol] | several | - | SLC7A5 and SLC3A2 | 14770309, 14770310
transport of glutamine (cytosol to extracellular) and glycine (extracellular to cytosol) | glutamine [cytosol] + glycine [extracellular] + Na+ [extracellular] => glutamine [extracellular] + glycine [cytosol] + Na+ [cytosol] | several | - | - | 14770309, 14770310
transport of glutamine (cytosol to extracellular) and leucine (extracellular to cytosol) | glutamine [cytosol] + leucine [extracellular] <=> glutamine [extracellular] + leucine [cytosol] | several | - | SLC7A5 and SLC3A2 | 14770309, 14770310
transport of glutamine (cytosol to extracellular) and proline (extracellular to cytosol) | glutamine [cytosol] + proline [extracellular] <=> glutamine [extracellular] + proline [cytosol] | several | - | SLC7A5 and SLC3A2 | 14770309, 14770310
transport of glutamine (cytosol to extracellular) and valine (extracellular to cytosol) | glutamine [cytosol] + valine [extracellular] <=> glutamine [extracellular] + valine [cytosol] | several | - | SLC7A5 and SLC3A2 | 14770309, 14770310
transport of glutamine (cytosol to extracellular) and threonine (extracellular to cytosol) | glutamine [cytosol] + threonine [extracellular] <=> glutamine [extracellular] + threonine [cytosol] | several | - | (SLC7A5 and SLC3A2) or (SLC7A10 and SLC3A2) | 14770309, 14770310
transport of glutamine (cytosol to extracellular) and homoserine (extracellular to cytosol) | glutamine [cytosol] + homoserine [extracellular] <=> glutamine [extracellular] + homoserine [cytosol] | several | - | SLC7A5 and SLC3A2 | 14770309, 14770310
transport of glutamine (cytosol to extracellular) and isoleucine (extracellular to cytosol) | glutamine [cytosol] + isoleucine [extracellular] <=> glutamine [extracellular] + isoleucine [cytosol] | several | - | SLC7A5 and SLC3A2 | 14770309, 14770310
transport of glutamine (extracellular to cytosol) and glycine (cytosol to extracellular) | glutamine [extracellular] + glycine [cytosol] + Na+ [extracellular] => glutamine [cytosol] + glycine [extracellular] + Na+ [cytosol] | several | - | - | 14770309, 14770310
transport of glutamine (cytosol to extracellular) and serine (extracellular to cytosol) | glutamine [cytosol] + Na+ [extracellular] + serine [extracellular] => glutamine [extracellular] + Na+ [cytosol] + serine [cytosol] | several | - | SLC1A5 | 14770309, 14770310
transport of glutamine (extracellular to cytosol) and serine (cytosol to extracellular) | glutamine [extracellular] + Na+ [extracellular] + serine [cytosol] => glutamine [cytosol] + Na+ [cytosol] + serine [extracellular] | several | - | SLC1A5 | 14770309, 14770310
transport of glutamine (cytosol to extracellular) and methionine (extracellular to cytosol) | glutamine [cytosol] + methionine [extracellular] + Na+ [extracellular] => glutamine [extracellular] + methionine [cytosol] + Na+ [cytosol] | several | - | - | 14770309, 14770310
transport of glutamine (extracellular to cytosol) and methionine (cytosol to extracellular) | glutamine [extracellular] + methionine [cytosol] + Na+ [extracellular] => glutamine [cytosol] + methionine [extracellular] + Na+ [cytosol] | several | - | - | 14770309, 14770310
transport of glutamine (cytosol to extracellular) and tryptophan (extracellular to cytosol) | glutamine [cytosol] + Na+ [extracellular] + tryptophan [extracellular] => glutamine [extracellular] + Na+ [cytosol] + tryptophan [cytosol] | several | - | - | 14770309, 14770310
transport of glutamine (extracellular to cytosol) and tryptophan (cytosol to extracellular) | glutamine [extracellular] + Na+ [extracellular] + tryptophan [cytosol] => glutamine [cytosol] + Na+ [cytosol] + tryptophan [extracellular] | several | - | - | 14770309, 14770310
transport of glutamine (cytosol to extracellular) and phenylalanine (extracellular to cytosol) | glutamine [cytosol] + Na+ [extracellular] + phenylalanine [extracellular] => glutamine [extracellular] + Na+ [cytosol] + phenylalanine [cytosol] | several | - | - | 14770309, 14770310
transport of glutamine (extracellular to cytosol) and phenylalanine (cytosol to extracellular) | glutamine [extracellular] + Na+ [extracellular] + phenylalanine [cytosol] => glutamine [cytosol] + Na+ [cytosol] + phenylalanine [extracellular] | several | - | - | 14770309, 14770310
transport of glutamine (cytosol to extracellular) and tyrosine (extracellular to cytosol) | glutamine [cytosol] + Na+ [extracellular] + tyrosine [extracellular] => glutamine [extracellular] + Na+ [cytosol] + tyrosine [cytosol] | several | - | - | 14770309, 14770310
transport of glutamine (extracellular to cytosol) and tyrosine (cytosol to extracellular) | glutamine [extracellular] + Na+ [extracellular] + tyrosine [cytosol] => glutamine [cytosol] + Na+ [cytosol] + tyrosine [extracellular] | several | - | - | 14770309, 14770310
transport of cysteine (extracellular to cytosol) and glutamine (cytosol to extracellular) | cysteine [extracellular] + glutamine [cytosol] + Na+ [extracellular] => cysteine [cytosol] + glutamine [extracellular] + Na+ [cytosol] | several | - | SLC1A5 or SLC1A4 | 14770309, 14770310
transport of cysteine (cytosol to extracellular) and valine (extracellular to cytosol) | cysteine [cytosol] + valine [extracellular] <=> cysteine [extracellular] + valine [cytosol] | several | - | SLC7A5 and SLC3A2 | 14770309, 14770310
transport of cysteine (cytosol to extracellular) and threonine (extracellular to cytosol) | cysteine [cytosol] + threonine [extracellular] <=> cysteine [extracellular] + threonine [cytosol] | several | - | SLC7A5 and SLC3A2 | 14770309, 14770310
transport of cysteine (cytosol to extracellular) and homoserine (extracellular to cytosol) | cysteine [cytosol] + homoserine [extracellular] <=> cysteine [extracellular] + homoserine [cytosol] | several | - | SLC7A5 and SLC3A2 | 14770309, 14770310
transport of cysteine (cytosol to extracellular) and isoleucine (extracellular to cytosol) | cysteine [cytosol] + isoleucine [extracellular] <=> cysteine [extracellular] + isoleucine [cytosol] | several | - | SLC7A5 and SLC3A2 | 14770309, 14770310
transport of cysteine (extracellular to cytosol) and glycine (cytosol to extracellular) | cysteine [extracellular] + glycine [cytosol] + Na+ [extracellular] => cysteine [cytosol] + glycine [extracellular] + Na+ [cytosol] | several | - | - | 14770309, 14770310
transport of cysteine (cytosol to extracellular) and glycine (extracellular to cytosol) | cysteine [cytosol] + glycine [extracellular] + Na+ [extracellular] => cysteine [extracellular] + glycine [cytosol] + Na+ [cytosol] | several | - | - | 14770309, 14770310
transport of cysteine (extracellular to cytosol) and serine (cytosol to extracellular) | cysteine [extracellular] + Na+ [extracellular] + serine [cytosol] => cysteine [cytosol] + Na+ [cytosol] + serine [extracellular] | several | - | SLC1A5 or SLC1A4 | 14770309, 14770310
transport of cysteine (cytosol to extracellular) and glutamine (extracellular to cytosol) | cysteine [cytosol] + glutamine [extracellular] + Na+ [extracellular] => cysteine [extracellular] + glutamine [cytosol] + Na+ [cytosol] | several | - | SLC1A5 | 14770309, 14770310
transport of cysteine (extracellular to cytosol) and methionine (cytosol to extracellular) | cysteine [extracellular] + methionine [cytosol] + Na+ [extracellular] => cysteine [cytosol] + methionine [extracellular] + Na+ [cytosol] | several | - | - | 14770309, 14770310
transport of cysteine (cytosol to extracellular) and serine (extracellular to cytosol) | cysteine [cytosol] + Na+ [extracellular] + serine [extracellular] => cysteine [extracellular] + Na+ [cytosol] + serine [cytosol] | several | - | SLC1A5 or SLC1A4 | 14770309, 14770310
transport of cysteine (extracellular to cytosol) and tryptophan (cytosol to extracellular) | cysteine [extracellular] + Na+ [extracellular] + tryptophan [cytosol] => cysteine [cytosol] + Na+ [cytosol] + tryptophan [extracellular] | several | - | - | 14770309, 14770310
transport of cysteine (cytosol to extracellular) and methionine (extracellular to cytosol) | cysteine [cytosol] + methionine [extracellular] + Na+ [extracellular] => cysteine [extracellular] + methionine [cytosol] + Na+ [cytosol] | several | - | - | 14770309, 14770310
transport of cysteine (extracellular to cytosol) and phenylalanine (cytosol to extracellular) | cysteine [extracellular] + Na+ [extracellular] + phenylalanine [cytosol] => cysteine [cytosol] + Na+ [cytosol] + phenylalanine [extracellular] | several | - | - | 14770309, 14770310
transport of cysteine (cytosol to extracellular) and tryptophan (extracellular to cytosol) | cysteine [cytosol] + Na+ [extracellular] + tryptophan [extracellular] => cysteine [extracellular] + Na+ [cytosol] + tryptophan [cytosol] | several | - | - | 14770309, 14770310
transport of cysteine (extracellular to cytosol) and tyrosine (cytosol to extracellular) | cysteine [extracellular] + Na+ [extracellular] + tyrosine [cytosol] => cysteine [cytosol] + Na+ [cytosol] + tyrosine [extracellular] | several | - | - | 14770309, 14770310
transport of cysteine (cytosol to extracellular) and phenylalanine (extracellular to cytosol) | cysteine [cytosol] + Na+ [extracellular] + phenylalanine [extracellular] => cysteine [extracellular] + Na+ [cytosol] + phenylalanine [cytosol] | several | - | - | 14770309, 14770310
transport of cysteine (extracellular to cytosol) and leucine (cytosol to extracellular) | cysteine [extracellular] + leucine [cytosol] + Na+ [extracellular] => cysteine [cytosol] + leucine [extracellular] + Na+ [cytosol] | several | - | - | 14770309, 14770310
transport of cysteine (cytosol to extracellular) and tyrosine (extracellular to cytosol) | cysteine [cytosol] + Na+ [extracellular] + tyrosine [extracellular] => cysteine [extracellular] + Na+ [cytosol] + tyrosine [cytosol] | several | - | - | 14770309, 14770310
transport of cysteine (extracellular to cytosol) and proline (cytosol to extracellular) | cysteine [extracellular] + Na+ [extracellular] + proline [cytosol] => cysteine [cytosol] + Na+ [cytosol] + proline [extracellular] | several | - | - | 14770309, 14770310
transport of cysteine (cytosol to extracellular) and leucine (extracellular to cytosol) | cysteine [cytosol] + leucine [extracellular] + Na+ [extracellular] => cysteine [extracellular] + leucine [cytosol] + Na+ [cytosol] | several | - | - | 14770309, 14770310
transport of cysteine (extracellular to cytosol) and valine (cytosol to extracellular) | cysteine [extracellular] + Na+ [extracellular] + valine [cytosol] => cysteine [cytosol] + Na+ [cytosol] + valine [extracellular] | several | - | - | 14770309, 14770310
transport of cysteine (cytosol to extracellular) and threonine (extracellular to cytosol) | cysteine [cytosol] + Na+ [extracellular] + threonine [extracellular] => cysteine [extracellular] + Na+ [cytosol] + threonine [cytosol] | several | - | SLC1A5 or SLC1A4 | 14770309, 14770310
transport of cysteine (extracellular to cytosol) and threonine (cytosol to extracellular) | cysteine [extracellular] + Na+ [extracellular] + threonine [cytosol] => cysteine [cytosol] + Na+ [cytosol] + threonine [extracellular] | several | - | SLC1A5 or SLC1A4 | 14770309, 14770310
transport of cysteine (cytosol to extracellular) and isoleucine (extracellular to cytosol) | cysteine [cytosol] + isoleucine [extracellular] + Na+ [extracellular] => cysteine [extracellular] + isoleucine [cytosol] + Na+ [cytosol] | several | - | - | 14770309, 14770310
transport of cysteine (extracellular to cytosol) and homoserine (cytosol to extracellular) | cysteine [extracellular] + homoserine [cytosol] + Na+ [extracellular] => cysteine [cytosol] + homoserine [extracellular] + Na+ [cytosol] | several | - | - | 14770309, 14770310
transport of cysteine (cytosol to extracellular) and lysine (extracellular to cytosol) | cysteine [cytosol] + lysine [extracellular] => cysteine [extracellular] + lysine [cytosol] | several | - | SLC7A9 and SLC3A1 | 14770309, 14770310
transport of cysteine (extracellular to cytosol) and isoleucine (cytosol to extracellular) | cysteine [extracellular] + isoleucine [cytosol] + Na+ [extracellular] => cysteine [cytosol] + isoleucine [extracellular] + Na+ [cytosol] | several | - | - | 14770309, 14770310
transport of cysteine (cytosol to extracellular) and ornithine (extracellular to cytosol) | cysteine [cytosol] + ornithine [extracellular] => cysteine [extracellular] + ornithine [cytosol] | several | - | SLC7A9 and SLC3A1 | 14770309, 14770310
transport of cysteine (extracellular to cytosol) and lysine (cytosol to extracellular) | cysteine [extracellular] + lysine [cytosol] + Na+ [extracellular] => cysteine [cytosol] + lysine [extracellular] + Na+ [cytosol] | several | - | (SLC7A6 and SLC3A2) or (SLC7A7 and SLC3A2) | 14770309, 14770310
transport of cysteine (cytosol to extracellular) and histidine (extracellular to cytosol) | cysteine [cytosol] + histidine [extracellular] => cysteine [extracellular] + histidine [cytosol] | several | - | SLC7A9 and SLC3A1 | 14770309, 14770310
transport of cysteine (extracellular to cytosol) and ornithine (cytosol to extracellular) | cysteine [extracellular] + Na+ [extracellular] + ornithine [cytosol] => cysteine [cytosol] + Na+ [cytosol] + ornithine [extracellular] | several | - | (SLC7A6 and SLC3A2) or (SLC7A7 and SLC3A2) | 14770309, 14770310
transport of cysteine (cytosol to mitochondria) | cysteine [cytosol] => cysteine [mitochondria] | several | - | - | 911815, 12930836, 16288981
transport of cysteine (extracellular to cytosol) | cysteine [extracellular] + H+ [cytosol] + Na+ [extracellular] <=> cysteine [cytosol] + H+ [extracellular] + Na+ [cytosol] | several | - | SLC38A5 | 12845534, 4652039, 18195088
transport of ornithine (extracellular to cytosol) | ornithine [extracellular] => ornithine [cytosol] | several | - | SLC7A2 or SLC38A4 or SLC7A1 or SLC7A3 | 14770310, 11004451, 15465786, 16082501, 17466261, 7718542, 10049700, 10072483, 10391915, 10574970, 11311135, 11389679, 11557028, 11564694, 11742812, 11827462, 12117417, 12824232, 14574404, 7690540, 9751058, 9759917, 12883891, 16288981, 1904693, 4424190, 6432599, 9868191
transport of glycine (extracellular to cytosol) and ornithine (cytosol to extracellular) | glycine [extracellular] + Na+ [extracellular] + ornithine [cytosol] => glycine [cytosol] + Na+ [cytosol] + ornithine [extracellular] | several | - | (SLC7A6 and SLC3A2) or (SLC7A7 and SLC3A2) | 14770309, 14770310
transport of glycine (cytosol to extracellular) and serine (extracellular to cytosol) | glycine [cytosol] + Na+ [extracellular] + serine [extracellular] => glycine [extracellular] + Na+ [cytosol] + serine [cytosol] | several | - | - | 14770309, 14770310
transport of glycine (extracellular to cytosol) and serine (cytosol to extracellular) | glycine [extracellular] + Na+ [extracellular] + serine [cytosol] => glycine [cytosol] + Na+ [cytosol] + serine [extracellular] | several | - | - | 14770309, 14770310
transport of glycine (cytosol to extracellular) and methionine (extracellular to cytosol) | glycine [cytosol] + methionine [extracellular] + Na+ [extracellular] => glycine [extracellular] + methionine [cytosol] + Na+ [cytosol] | several | - | - | 14770309, 14770310
transport of glycine (extracellular to cytosol) and methionine (cytosol to extracellular) | glycine [extracellular] + methionine [cytosol] + Na+ [extracellular] => glycine [cytosol] + methionine [extracellular] + Na+ [cytosol] | several | - | - | 14770309, 14770310
transport of glycine (cytosol to extracellular) and tryptophan (extracellular to cytosol) | glycine [cytosol] + Na+ [extracellular] + tryptophan [extracellular] => glycine [extracellular] + Na+ [cytosol] + tryptophan [cytosol] | several | - | - | 14770309, 14770310
transport of glycine (extracellular to cytosol) and tryptophan (cytosol to extracellular) | glycine [extracellular] + Na+ [extracellular] + tryptophan [cytosol] => glycine [cytosol] + Na+ [cytosol] + tryptophan [extracellular] | several | - | - | 14770309, 14770310
transport of glycine (cytosol to extracellular) and phenylalanine (extracellular to cytosol) | glycine [cytosol] + Na+ [extracellular] + phenylalanine [extracellular] => glycine [extracellular] + Na+ [cytosol] + phenylalanine [cytosol] | several | - | - | 14770309, 14770310
transport of glycine (extracellular to cytosol) and phenylalanine (cytosol to extracellular) | glycine [extracellular] + Na+ [extracellular] + phenylalanine [cytosol] => glycine [cytosol] + Na+ [cytosol] + phenylalanine [extracellular] | several | - | - | 14770309, 14770310
transport of glycine (cytosol to extracellular) and tyrosine (extracellular to cytosol) | glycine [cytosol] + Na+ [extracellular] + tyrosine [extracellular] => glycine [extracellular] + Na+ [cytosol] + tyrosine [cytosol] | several | - | - | 14770309, 14770310
transport of glycine (extracellular to cytosol) and tyrosine (cytosol to extracellular) | glycine [extracellular] + Na+ [extracellular] + tyrosine [cytosol] => glycine [cytosol] + Na+ [cytosol] + tyrosine [extracellular] | several | - | - | 14770309, 14770310
transport of glycine (cytosol to extracellular) and leucine (extracellular to cytosol) | glycine [cytosol] + leucine [extracellular] + Na+ [extracellular] => glycine [extracellular] + leucine [cytosol] + Na+ [cytosol] | several | - | - | 14770309, 14770310
transport of glycine (extracellular to cytosol) and leucine (cytosol to extracellular) | glycine [extracellular] + leucine [cytosol] + Na+ [extracellular] => glycine [cytosol] + leucine [extracellular] + Na+ [cytosol] | several | - | - | 14770309, 14770310
transport of glycine (cytosol to extracellular) and proline (extracellular to cytosol) | glycine [cytosol] + Na+ [extracellular] + proline [extracellular] => glycine [extracellular] + Na+ [cytosol] + proline [cytosol] | several | - | - | 14770309, 14770310
transport of glycine (extracellular to cytosol) and proline (cytosol to extracellular) | glycine [extracellular] + Na+ [extracellular] + proline [cytosol] => glycine [cytosol] + Na+ [cytosol] + proline [extracellular] | several | - | - | 14770309, 14770310
transport of glycine (cytosol to extracellular) and valine (extracellular to cytosol) | glycine [cytosol] + Na+ [extracellular] + valine [extracellular] => glycine [extracellular] + Na+ [cytosol] + valine [cytosol] | several | - | - | 14770309, 14770310
transport of glycine (extracellular to cytosol) and valine (cytosol to extracellular) | glycine [extracellular] + Na+ [extracellular] + valine [cytosol] => glycine [cytosol] + Na+ [cytosol] + valine [extracellular] | several | - | - | 14770309, 14770310
transport of glycine (cytosol to extracellular) and threonine (extracellular to cytosol) | glycine [cytosol] + Na+ [extracellular] + threonine [extracellular] => glycine [extracellular] + Na+ [cytosol] + threonine [cytosol] | several | - | - | 14770309, 14770310
transport of glycine (extracellular to cytosol) and threonine (cytosol to extracellular) | glycine [extracellular] + Na+ [extracellular] + threonine [cytosol] => glycine [cytosol] + Na+ [cytosol] + threonine [extracellular] | several | - | - | 14770309, 14770310
transport of glycine (cytosol to extracellular) and homoserine (extracellular to cytosol) | glycine [cytosol] + homoserine [extracellular] + Na+ [extracellular] => glycine [extracellular] + homoserine [cytosol] + Na+ [cytosol] | several | - | - | 14770309, 14770310
transport of glycine (extracellular to cytosol) and homoserine (cytosol to extracellular) | glycine [extracellular] + homoserine [cytosol] + Na+ [extracellular] => glycine [cytosol] + homoserine [extracellular] + Na+ [cytosol] | several | - | - | 14770309, 14770310
transport of glycine (cytosol to extracellular) and isoleucine (extracellular to cytosol) | glycine [cytosol] + isoleucine [extracellular] + Na+ [extracellular] => glycine [extracellular] + isoleucine [cytosol] + Na+ [cytosol] | several | - | - | 14770309, 14770310
transport of glycine (extracellular to cytosol) and isoleucine (cytosol to extracellular) | glycine [extracellular] + isoleucine [cytosol] + Na+ [extracellular] => glycine [cytosol] + isoleucine [extracellular] + Na+ [cytosol] | several | - | - | 14770309, 14770310
transport of glycine (cytosol to extracellular) and lysine (extracellular to cytosol) | glycine [cytosol] + lysine [extracellular] => glycine [extracellular] + lysine [cytosol] | several | - | SLC7A9 and SLC3A1 | 14770309, 14770310
transport of glycine (extracellular to cytosol) and lysine (cytosol to extracellular) | glycine [extracellular] + lysine [cytosol] + Na+ [extracellular] => glycine [cytosol] + lysine [extracellular] + Na+ [cytosol] | several | - | (SLC7A6 and SLC3A2) or (SLC7A7 and SLC3A2) | 14770309, 14770310
transport of glycine (cytosol to extracellular) and ornithine (extracellular to cytosol) | glycine [cytosol] + ornithine [extracellular] => glycine [extracellular] + ornithine [cytosol] | several | - | SLC7A9 and SLC3A1 | 14770309, 14770310
transport of glycine (extracellular to cytosol) and histidine (cytosol to extracellular) | glycine [extracellular] + histidine [cytosol] + Na+ [extracellular] => glycine [cytosol] + histidine [extracellular] + Na+ [cytosol] | several | - | - | 14770309, 14770310
transport of D-alanine (cytosol to extracellular) and glycine (extracellular to cytosol) | D-alanine [cytosol] + glycine [extracellular] <=> D-alanine [extracellular] + glycine [cytosol] | several | - | SLC7A10 and SLC3A2 | -
transport of D-alanine (cytosol to extracellular) and glutamine (extracellular to cytosol) | D-alanine [cytosol] + glutamine [extracellular] <=> D-alanine [extracellular] + glutamine [cytosol] | several | - | SLC7A10 and SLC3A2 | -
transport of D-alanine (extracellular to cytosol) | D-alanine [extracellular] + H+ [extracellular] => D-alanine [cytosol] + H+ [cytosol] | several | - | SLC36A1 | -
transport of D-alanine (cytosol to peroxisome) | D-alanine [cytosol] => D-alanine [peroxisome] | several | - | SLC36A1 | -
transport of D-alanine (cytosol to lysosome) | D-alanine [cytosol] + H+ [cytosol] <=> D-alanine [lysosome] + H+ [lysosome] | several | - | SLC36A1 | -
transport of D-alanine (extracellular to cytosol) | D-alanine [extracellular] => D-alanine [cytosol] | several | - | SLC7A10 and SLC3A2 | -
transport of glutamine (cytosol to extracellular) and leucine (extracellular to cytosol) | glutamine [cytosol] + leucine [extracellular] + Na+ [extracellular] => glutamine [extracellular] + leucine [cytosol] + Na+ [cytosol] | several | - | - | 14770309, 14770310
transport of glutamine (extracellular to cytosol) and leucine (cytosol to extracellular) | glutamine [extracellular] + leucine [cytosol] + Na+ [extracellular] => glutamine [cytosol] + leucine [extracellular] + Na+ [cytosol] | several | - | - | 14770309, 14770310
transport of glutamine (cytosol to extracellular) and proline (extracellular to cytosol) | glutamine [cytosol] + Na+ [extracellular] + proline [extracellular] => glutamine [extracellular] + Na+ [cytosol] + proline [cytosol] | several | - | - | 14770309, 14770310

Subsystem: Transport reactions